Testosterone
Mesocricetus auratus, Comparative Toxicogenomics Database, MeSH D013739

Testosterone results in decreased expression of mRNA:
- GNRH1 (PMID 12000543)

Effects on cell and tissue processes:
- [bisphenol S affects testosterone biosynthetic process] which results in decreased abundance of Testosterone, in Serum (PMID 33098627)
- [Dietary Fats affects testosterone biosynthetic process] which results in decreased abundance of Testosterone, in Serum (PMID 37459939)
- LDLR protein affects the reaction [[Dietary Fats affects testosterone biosynthetic process] which results in decreased abundance of Testosterone], in Serum (PMID 37459939)
